Organisms with evidence: Arabidopsis thaliana
Source: MetaCyc

Steps:
1. (3S)-2,3-epoxy-2,3-dihydrosqualene => baruol (EC 5.4.99.57)
   enzyme: baruol synthase [Arabidopsis thaliana], encoded by BARS1 (At4g15370)

Genes (1): BARS1

Pathway name: baruol biosynthesis

Identifier: PWY-6008
Pathway class: Triterpenoid Biosynthesis
Linked pathways: (3S)-2,3-epoxy-2,3-dihydrosqualene -> epoxysqualene biosynthesis
Expected taxonomic range: Embryophyta
